SLCO2B1 substrate
KEGG drug group DG02933

[Class]
Transporter substrate

[Members]
Pravastatin
D08410  Pravastatin (INN)
D00893  Pravastatin sodium (JP18/USP)  <JP/US>
Sulfobromophthalein
D08548  Sulphobromophthalein (BAN)
D02210  Sulfobromophthalein sodium (JP18)
